Pathway figure: H3K4me3/H3K27ac modifications open the chromatin, facilitating the binding of transcription factors (TFs, such as HOXA9/Meis1/RUNX1)
Paper: Regulating Ferroptosis in Leukemic Stem Cells: From Stemness Preservation to Targeted Differentiation Strategies. Zexin Wang, et al. Stem Cell Rev Rep. 2025 Nov 1;22(1). PMC12795970, F1
Automatic matches of the figure's words to Homo sapiens gene names (unchecked): HOXA9, MEIS1, GPX4, ACSL4, RUNX1, MYC, BCL2, CDKN1A, GATA2

Caption: H3K4me3/H3K27ac modifications open the chromatin, facilitating the binding of transcription factors (TFs, such as HOXA9/Meis1/RUNX1). After binding, genes like MYC and BCL2 are activated to maintain the self - renewal of leukemia stem cells (LSCs). DNA methylation and H3K27me3 close the chromatin, preventing the binding of TFs. Gene silencing (e.g., restricted expression of CDKN1A) leads to the loss of LSC stemness and their entry into a differentiation state.Under hypomethylated conditions, enrichment of H3K27ac at the promoter or enhancer regions of the ACSL4 gene in LSCs activates its transcription and expression. Elevated ACSL4 expression increases the content of PUFAs in the LSC membrane, rendering the cells more susceptible to lipid peroxidation and thereby enhancing their sensitivity to ferroptosis.Conversely, under hypermethylated conditions, enrichment of H3K27ac in the regulatory regions of the GPX4 gene promotes its expression. High levels of GPX4 efficiently eliminate lipid peroxides and reactive oxygen species within LSCs, thereby enhancing their resistance to ferroptosis.When MYC/BCL2 are activated, they enhance the expression of HOXA9 in a reverse manner, further consolidating the stemness state and forming a vicious cycle. HOXA9 can activate MYC to promote stemness. However, excessive MYC may activate inhibitory epigenetic modifications (such as DNA methylation), thus reducing the expression of HOXA9 and preventing abnormal proliferation.Under normal circumstances, when MYC over - activates cell proliferation, the p53 pathway may be activated, which inhibits the expression of MYC and prompts LSCs to enter the differentiation or apoptosis stage. Abbreviation: LSC, leukemia stem cell; MYC, v - myc avian myelocytomatosis viral oncogene homolog; BCL-2, B-cell lymphoma 2; HOXA9, Homeobox A9; RUNX1, Runt-related transcription factor 1; Meis1, Meis homeobox 1; H3K4me3, Histone H3 lysine 27 trimethylation; H3K27ac, Histone H3 lysine 27 acetylation; CDKN1A, Cyclin Dependent Kinase Inhibitor 1 A; GATA2, GATA binding protein 2; TFs, transcription factors; KMD6A, Lysine (K)-specific demethylase 6 A; GPX4, Glutathione peroxidase 4;ACSL4, Acyl-CoA synthetase long-chain family member 4;ROS, Reactive Oxygen Species; PUFA-CoA, Polyunsaturated fatty acid–Coenzyme A
